GLP-1 acts by means of the GLP-1-R to stimulate adenylyl cyclase (AC), and thereby cAMP production, and to activate the cAMP-binding proteins PKA and Epac
Diabetes Outfoxed by GLP-1?. George G. Holz, et al. Sci STKE. ;2005(268):pe2-pe2. PMC2909599, Fig. 1

GLP-1 acts by means of the GLP-1-R to stimulate adenylyl cyclase (AC), and thereby cAMP production, and to activate the cAMP-binding proteins PKA and Epac. PKA promotes translocation of PDX-1 to the nucleus, where it binds to regulatory elements within the enhancer or promoter sequences of genes important to β-cell growth and differentiation (, ). PKA also acts by means of CREB to up-regulate expression of IRS-2. Actions of Epac include a stimulation of intracellular Ca2+signaling (), secretory granule exocytosis (), and the promotion of β-cell survival (). Binding of GLP-1 to the GLP-1-R transactivates the EGFR in a manner mediated by c-Src and the ADAM (a disintegrin and metalloproteinase)–family metalloproteinase. Liberation of the soluble EGFR ligand betacellulin (BTC) stimulates EGFR autophosphorylation and promotes formation of an EGFR-Grb2-Gab1-PI3K complex with resultant activation of PKB. The IR and IGF-1-R signaling pathways acting by means of IRS-2 and PI3K converge with the GLP-1-R signaling pathway at PKB. Activated PKB translocates to the nucleus, where it acts at Foxo1 to disinhibit Foxa2-dependent PDX-1 gene promoter activity. Phosphorylated Foxo1 (Foxo1-P) associates with 14-3-3 proteins and is exported out of the nucleus to accumulate in the cytosol.

Automatic matches of the figure's words to Homo sapiens gene names (unchecked): BTC, EGFR, GRB2, GAB1, IGF1, FOXO1, IGF1R, FOXA2
